Pathway figure: Differentiation-Inducing Factor-1 and -2 Function also as Modulators for Dictyostelium Chemotaxis.
Paper: Differentiation-Inducing Factor-1 and -2 Function also as Modulators for Dictyostelium Chemotaxis. Hidekazu Kuwayama, et al. PLoS One. 2009;4(8):e6658. PMC2722026, F7

Caption: A series of signaling molecules, such as G-protein-coupled cell surface receptors for cAMP, phosphatidylinositol metabolites, and cyclic nucleotides, function as the signal transducers to control the dynamics of the cytoskeleton. DIFs modulate chemotaxis by affecting [cGMP]i. cAR1, G-protein-coupled cAMP receptor; PLA2, phospholipase A2; PLC, phospholipase C; PIP2, phosphatidylinositol (4,5)-bisphosphate; PIP3, phosphatidylinositol (3,4,5)-trisphosphate; PTEN, phosphatase and tensin homolog; DAG, diacylglycerol; IP3, inositol (1,4,5)-triphosphate; GCase, guanylyl cyclases. (B) Proposed model for how DIFs modulate Dictyostelium chemotaxis. DIF-1 inhibits chemotaxis, at least in part, via activation of GbpB and a subsequent decrease in [cGMP]i, whereas DIF-2 enhances chemotaxis, at least in part, via a RegA-dependent pathway and a subsequent increase in [cGMP]i. At high concentrations (e.g., 100 nM), DIF-1 and DIF-2 may cross-affect the other pathway to some extent; therefore, DIFs showed the same effects of inhibiting chemotaxis in regA - cells and of enhancing chemotaxis in gbpB - cells ().
